Pathway figure: Pericytes, microvasular dysfunction and chronic rejection
Paper: Pericytes, microvasular dysfunction and chronic rejection. Malgorzata Kloc, et al. Transplantation. ;99(4):658-667. PMC4455035, F2
Possible Homo sapiens genes, matched automatically to the figure's text: BDNF, RHOA, ANGPTL4

Caption: Microvessel ensheathment is initiated by BDNF/TrkB signaling, which is regulated by RhoA pathway and is sensitive to RhoA kinase (ROCK) inhibition. During inflammation and tissue injury pericytes are able to detach from the microvessel wall and transdifferentiate into fibrillar extracellular matrix (ECM)-producing myofibroblasts. Deposition of ECM leads to fibrosis and organ failure. Fibrosis is regulated by JNK and TGFβ/Smad pathways, which cross-talk with RhoA pathway. Inhibition of JNK and TGFβ/Smad through the inhibition of RhoA kinase ROCK abrogates collagen production and fibrosis. Detachment of pericytes from the microvessel wall is regulated by the Ang/Tie pathway, which cross-talks with RhoA signaling. Because RhoA is a master regulator of actin-related cell functions it also regulates pericyte contractility. By crosstalking to Ang/ Tie-2 and SEMAD4D/Plexin-B1/ANGPTL4 pathways, RhoA signaling influences pericyte differentiation and pericyte coverage, which in turn regulate blood flow and overall vessel permeability.
